Organism: Mus musculus
Source: miRTarBase
Content: experimentally tested microRNA to target interactions; genes are those of the organism named

Weak evidence from HITS-CLIP聽, PMID 24038734 (2):
- Map1b (microtubule-associated protein 1B)
- Slc35e2 (solute carrier family 35, member E2)

microRNA: hsa-miR-4437
